Curated chemical-gene interactions, Comparative Toxicogenomics Database
Organism: Bos taurus

Interactions in context:
- the compound results in decreased susceptibility to [ALB protein co-treated with Pertussis Vaccine] (PMID 2884595)

Compound: Mianserin (MeSH D008803)
